# nr0b1, nuclear receptor subfamily 0, group B, member 1 (Danio rerio)

Lipid-related gene in the LIPID MAPS Proteome Database (LMP012291). Gene ID 100001692. UniProt A3KNP5.

Synonyms: DAX
GO function: DNA binding (IEA); sequence-specific DNA binding transcription factor activity (IEA); steroid hormone receptor activity (IEA)
GO process: transcription, DNA-templated (IEA)
GO component: nucleus (IEA)
Domains: Nuclear hormone receptor, ligand-binding; Nuclear hormone receptor, ligand-binding, core; Steroid hormone receptor